EC 1.14.11.45: L-isoleucine 4-hydroxylase

Class: Oxidoreductases (EC 1.-.-.-) > Acting on paired donors, with incorporation or reduction of molecular oxygen. The oxygen incorporated need not be derived from O2 (EC 1.14.-.-) > With 2-oxoglutarate as one donor, and incorporation of one atom each of oxygen into both donors (EC 1.14.11.-)
Reaction catalysed:
- L-isoleucine + 2-oxoglutarate + O2 = (4S)-4-hydroxy-L-isoleucine + succinate + CO2
Rhea reactions: L-isoleucine + 2-oxoglutarate + O2 = (4S)-4-hydroxy-L-isoleucine + succinate + CO2 (RHEA:41448)
Comments:
- The enzyme, characterized from the bacterium Bacillus thuringiensis, can also catalyze the hydroxylation of L-leucine, L-norvaline, L-norleucine, and L-allo-isoleucine, as well as the sulfoxidation of L-methionine, L-ethionine, S-methyl-L-cysteine, S-ethyl-L-cysteine, and S-allyl-L-cysteine.
Cofactors recorded on its proteins: L-ascorbate (1), Fe(2+) (1)

Swiss-Prot proteins (1 in 1 organisms):
- Bacillus thuringiensis: ido (E2GIN1)
